Organism: Pseudoalteromonas translucida (strain TAC 125)

Member: 4-hydroxybenzoate octaprenyltransferase, gene ubiA (PSHAa2310), UniProt Q3IHW5, EC 2.5.1.39
  all-trans-octaprenyl diphosphate + 4-hydroxybenzoate = 4-hydroxy-3-(all-trans-octaprenyl)benzoate + diphosphate [RHEA:27782]
  Cofactors: Mg(2+)
  Location: Cell inner membrane; Multi-pass membrane protein
  Function: Catalyzes the prenylation of para-hydroxybenzoate (PHB) with an all-trans polyprenyl group. Mediates the second step in the final reaction sequence of ubiquinone-8 (UQ-8) biosynthesis, which is the condensation of the polyisoprenoid side chain with PHB, generating the first membrane-bound Q intermediate 3-octaprenyl-4-hydroxybenzoate.
  Evidence for the pathway: by sequence model
Member: Probable chorismate pyruvate-lyase, gene ubiC (PSHAa2311), UniProt Q3IHW4, EC 4.1.3.40
  chorismate = 4-hydroxybenzoate + pyruvate [RHEA:16505]
  Location: Cytoplasm
  Evidence for the pathway: by sequence model
Member: 3-octaprenyl-4-hydroxybenzoate carboxy-lyase, gene ubiD (PSHAa0105), UniProt Q3IDJ8, EC 4.1.1.98
  a 4-hydroxy-3-(all-trans-polyprenyl)benzoate + H(+) = a 2-(all-trans-polyprenyl)phenol + CO2 [RHEA:41680]
  Cofactors: prenylated FMN, Mn(2+)
  Location: Cell membrane; Peripheral membrane protein
  Evidence for the pathway: by sequence model
Member: Ubiquinone/menaquinone biosynthesis C-methyltransferase UbiE, gene ubiE (PSHAa2926), UniProt Q3IJV7, EC 2.1.1.163, 2.1.1.201
  a 2-demethylmenaquinol + S-adenosyl-L-methionine = a menaquinol + S-adenosyl-L-homocysteine + H(+) [RHEA:42640]
  a 2-methoxy-6-(all-trans-polyprenyl)benzene-1,4-diol + S-adenosyl-L-methionine = a 5-methoxy-2-methyl-3-(all-trans-polyprenyl)benzene-1,4-diol + S-adenosyl-L-homocysteine + H(+) [RHEA:28286]
  Evidence for the pathway: by sequence model
Member: Ubiquinone biosynthesis O-methyltransferase, gene ubiG (PSHAa1420), UniProt Q3ILA5, EC 2.1.1.222, 2.1.1.64
  a 3-demethylubiquinol + S-adenosyl-L-methionine = a ubiquinol + S-adenosyl-L-homocysteine + H(+) [RHEA:44380]
  a 3-(all-trans-polyprenyl)benzene-1,2-diol + S-adenosyl-L-methionine = a 2-methoxy-6-(all-trans-polyprenyl)phenol + S-adenosyl-L-homocysteine + H(+) [RHEA:31411]
  Function: O-methyltransferase that catalyzes the 2 O-methylation steps in the ubiquinone biosynthetic pathway.
  Evidence for the pathway: by sequence model

Pathway: ubiquinone biosynthesis (cofactor biosynthesis) in Pseudoalteromonas translucida (strain TAC 125).
